N(7)-methylguanine-tRNA biosynthesis in Mycobacterium tuberculosis (strain CDC 1551 / Oshkosh)

Class: tRNA modification

Member: tRNA (guanine-N(7)-)-methyltransferase, gene trmB (MT0218), UniProt P9WFY8, EC 2.1.1.33
  guanosine(46) in tRNA + S-adenosyl-L-methionine = N(7)-methylguanosine(46) in tRNA + S-adenosyl-L-homocysteine [RHEA:42708]
  Evidence for the pathway: by sequence model
